Organism: Chlamydia muridarum (strain MoPn / Nigg)

Sub-pathway: CoA from (R)-pantothenate
Step 5 of 5: Dephospho-CoA kinase, gene coaE (TC_0779), UniProt Q9PJP9, EC 2.7.1.24
  3'-dephospho-CoA + ATP = ADP + CoA + H(+) [RHEA:18245]
  Location: Cytoplasm
  Evidence for the pathway: by sequence model

Pathway: coenzyme A biosynthesis (cofactor biosynthesis) in Chlamydia muridarum (strain MoPn / Nigg).
